OptFlux repository model iAbaylyiV4: urea degradation II
Organism: Acinetobacter baylyi ADP1
1 reaction and 3 genes.
The model file names no subsystems; reactions are grouped by the subsystem or pathway that their identifiers have in BiGG, VMH, KEGG or MetaCyc, so a group may be only a fragment of its pathway.

1. urease (UREASE-RXN)
   urea + h2o => 2 nh4+ + co2  (cytosol)
   Genes: ureA [ACIAD1089] and ACIAD_RS05010 [ACIAD1090] and ureC [ACIAD1091]